Epidermis, root
Zea mays, GreenCells

Tissue: root

Published markers (9):
- Zm00001d041590: RTE2; https://pubmed.ncbi.nlm.nih.gov/33964211/
- Zm00001d028162: ZmST1;1; https://doi.org/10.1016/j.cj.2022.02.004
- Zm00001d009608: KCS1; https://pubmed.ncbi.nlm.nih.gov/33964211/
- Zm00001d002897: ZmAP1; https://doi.org/10.1016/j.cj.2022.02.004
- Zm00001d045107: BHLH10; https://pubmed.ncbi.nlm.nih.gov/33964211/
- Zm00001d017804: RHD6; https://pubmed.ncbi.nlm.nih.gov/17556585/
- Zm00001d017958: gln1-3; http://www.plantcell.org/content/18/11/3252
- Zm00001d030656: RTE1; https://pubmed.ncbi.nlm.nih.gov/33964211/
- Zm00001d040090: OCL1; https://pubmed.ncbi.nlm.nih.gov/33964211/
